Phosphatidylinositols
Mus musculus, Comparative Toxicogenomics Database, MeSH D010716

Interactions in context:
- ADRA1A protein results in increased hydrolysis of Phosphatidylinositols (PMID 11195782)
- ADRA1B protein results in increased hydrolysis of Phosphatidylinositols (PMID 11195782)
- CHRM1 protein mutant form inhibits the reaction [Pilocarpine results in increased hydrolysis of Phosphatidylinositols] (PMID 12713643)
- [[CYP3A11 protein co-treated with CYP3A16 protein co-treated with CYP3A25 protein co-treated with CYP3A41A protein co-treated with CYP3A44 protein co-treated with CYP3A57 protein co-treated with CYP3A59 protein] affects the susceptibility to Dietary Fats] which affects the abundance of Phosphatidylinositols (PMID 29738703)
- 1-(6-((3-methoxyestra-1,3,5(10)-trien-17-yl)amino)hexyl)-1H-pyrrole-2,5-dione inhibits the reaction [[[6alpha-ethyl-23(S)-methylcholic acid binds to and results in increased activity of GPBAR1 protein] which results in increased activity of GNAS protein] which results in increased hydrolysis of Phosphatidylinositols] (PMID 23022524)
- 1-(6-((3-methoxyestra-1,3,5(10)-trien-17-yl)amino)hexyl)-1H-pyrrole-2,5-dione inhibits the reaction [[[Oleanolic Acid binds to and results in increased activity of GPBAR1 protein] which results in increased activity of GNAS protein] which results in increased hydrolysis of Phosphatidylinositols] (PMID 23022524)
- 4,4,',4'',4'''-(carbonylbis(imino-5,1,3-benzenetriylbis(carbonylimino)))tetrakis(benzene-1,3-disulfonate) inhibits the reaction [[[6alpha-ethyl-23(S)-methylcholic acid binds to and results in increased activity of GPBAR1 protein] which results in increased activity of GNAS protein] which results in increased hydrolysis of Phosphatidylinositols] (PMID 23022524)
- 4,4,',4'',4'''-(carbonylbis(imino-5,1,3-benzenetriylbis(carbonylimino)))tetrakis(benzene-1,3-disulfonate) inhibits the reaction [[[Oleanolic Acid binds to and results in increased activity of GPBAR1 protein] which results in increased activity of GNAS protein] which results in increased hydrolysis of Phosphatidylinositols] (PMID 23022524)
- [[6alpha-ethyl-23(S)-methylcholic acid binds to and results in increased activity of GPBAR1 protein] which results in increased activity of GNAS protein] which results in increased hydrolysis of Phosphatidylinositols (PMID 23022524)
- [[Oleanolic Acid binds to and results in increased activity of GPBAR1 protein] which results in increased activity of GNAS protein] which results in increased hydrolysis of Phosphatidylinositols (PMID 23022524)

Effects on cell and tissue processes:
- [[Pyridostigmine Bromide co-treated with Permethrin] affects cellular lipid metabolic process] which results in decreased abundance of Phosphatidylinositols, in Brain (PMID 27984134)
- [[Air Pollutants results in increased abundance of Particulate Matter] which affects glycerophospholipid metabolic process] which results in increased abundance of Phosphatidylinositols, in Liver (PMID 36858098)
- [perfluorooctane sulfonic acid affects phosphatidylinositol metabolic process] which results in decreased abundance of Phosphatidylinositols, in Plasma (PMID 33096110)
- [[perfluorooctane sulfonic acid co-treated with 3,4,5,3',4'-pentachlorobiphenyl] affects phosphatidylinositol metabolic process] which results in decreased abundance of Phosphatidylinositols, in Plasma (PMID 33096110)
- [Dietary Fats affects regulation of lipid metabolic process] which results in decreased abundance of Phosphatidylinositols, in Colon, Epithelium (PMID 29346762)
- [Diethylhexyl Phthalate affects regulation of phosphatidylinositol biosynthetic process] which results in decreased abundance of Phosphatidylinositols, in Plasma (PMID 31577137)
- [diisononyl phthalate affects regulation of phosphatidylinositol biosynthetic process] which affects the abundance of Phosphatidylinositols, in Plasma (PMID 31577137)
